indeno(1,2,3-cd)pyrene
Poeciliopsis lucida, Comparative Toxicogenomics Database, MeSH C041508

Indeno(1,2,3-cd)pyrene results in increased expression of protein:
- CYP1A1 (PMID 11979591)
